PLOD3: pathway-derived functional interactions
Reactome functional interaction network. Organism: Homo sapiens.

- PLOD3 acts on and is acted on by [catalysis, shared input] PLOD1, PLOD2.